3,5-diiodosalicylic acid
Rattus norvegicus, Comparative Toxicogenomics Database, MeSH C020891

Interactions in context:
- 3,5-diiodosalicylic acid inhibits the reaction [EDN1 protein binds to EDNRA protein] (PMID 11093786)

Effects on cell and tissue processes:
- 3,5-diiodosalicylic acid inhibits the reaction [EDN1 protein results in increased artery smooth muscle contraction], in Aorta (PMID 11093786)
- 3,5-diiodosalicylic acid inhibits the reaction [EDN1 protein results in increased release of sequestered calcium ion into cytosol], in Capillaries, Endothelial Cells (PMID 11093786)
